# DNA Binding;DNA-Binding: sequence-specific;Other;TF Gene;Transactivation
Organism: Homo sapiens
Source: Lambert2018, tfcat annot

Members (2):
1. MAFK, MIXL1